Reaction: Digalactosyldiacylglycerol (1-(9Z)-octadecenoyl,2-(7Z)-hexadecenoyl, 18:1(9Z)/16:1(7Z)) + a reduced ferredoxin [iron-sulfur] cluster + 4 NADP(+) + 2 H2O = Digalactosyldiacylglycerol (1-(9Z)-octadecenoyl,2-hexadecanoyl, 18:1(9Z)/16:0) + an oxidized ferredoxin [iron-sulfur] cluster + O2 + 4 NADPH
Not balanced or not checked.
Compounds:
- Digalactosyldiacylglycerol (1-(9Z)-octadecenoyl,2-(7Z)-hexadecenoyl, 18:1(9Z)/16:1(7Z)) (MNXM146271; biggM:dgdg1819Z1617Z)
- a reduced ferredoxin [iron-sulfur] cluster (MNXM169; metacycM:Reduced-ferredoxins), Fe2S2*8, charge 1, SMILES [*][*][Fe+2]1([*][*])[S-2][Fe+3]([*][*])([*][*])[S-2]1
- NADP(+) (MNXM5; chebi:58349), C21H25N7O17P3, charge -3, SMILES NC(=O)C1=CC=C[N+]([C@@H]2O[C@H](COP(=O)([O-])OP(=O)([O-])OC[C@H]3O[C@@H](N4C=NC5=C4N=CN=C5N)[C@H](OP(=O)([O-])[O-])[C@@H]3O)[C@@H](O)[C@H]2O)=C1
- H2O (WATER; mnx:WATER), H2O, charge 0, SMILES [H]O[H]
- Digalactosyldiacylglycerol (1-(9Z)-octadecenoyl,2-hexadecanoyl, 18:1(9Z)/16:0) (MNXM146272; biggM:dgdg1819Z160)
- an oxidized ferredoxin [iron-sulfur] cluster (MNXM178; metacycM:Oxidized-ferredoxins), Fe2S2*8, charge 2, SMILES [*][*][Fe+3]1([*][*])[S-2][Fe+3]([*][*])([*][*])[S-2]1
- O2 (MNXM735438; chebi:15379), O2, charge 0, SMILES O=O
- NADPH (MNXM738702; chebi:57783), C21H26N7O17P3, charge -4, SMILES NC(=O)C1=CN([C@@H]2O[C@H](COP(=O)([O-])OP(=O)([O-])OC[C@H]3O[C@@H](N4C=NC5=C4N=CN=C5N)[C@H](OP(=O)([O-])[O-])[C@@H]3O)[C@@H](O)[C@H]2O)C=CC1

The same reaction in each source database:
- BiGG: Digalactosyldiacylglycerol (1-(9Z)-octadecenoyl,2-(7Z)-hexadecenoyl, 18:1(9Z)/16:1(7Z)) + Reduced ferredoxin + 2 H2O H2O + 4 Nicotinamide adenine dinucleotide phosphate = Digalactosyldiacylglycerol (1-(9Z)-octadecenoyl,2-hexadecanoyl, 18:1(9Z)/16:0) + Oxidized ferredoxin + 4 Nicotinamide adenine dinucleotide phosphate - reduced + O2 O2
- ModelSEED: 4 NADPH + O2 + Oxidizedferredoxin + Digalactosyldiacylglycerol (1-(9Z)-octadecenoyl,2-hexadecanoyl, 18:1(9Z)/16:0) = 2 H2O + 4 NADP + Reducedferredoxin + Digalactosyldiacylglycerol (1-(9Z)-octadecenoyl,2-(7Z)-hexadecenoyl, 18:1(9Z)/16:1(7Z))

Names: Digalatcosyldiacylglycerol palmitate delta7-desaturase (18:1(9Z)/16:1(7Z)); digalatcosyldiacylglycerol palmitate delta7-desaturase (18:1(9Z)/16:1(7Z)); R_DGDGD7DS1819Z1617Z

Source identifiers: BiGG DGDGD7DS1819Z1617Z, ModelSEED rxn34896
MetaNetX MNXR97278
